EIF5A hypusination in Pyrococcus horikoshii (strain ATCC 700860 / DSM 12428 / JCM 9974 / NBRC 100139 / OT-3)

Class: Protein modification

Member: Probable deoxyhypusine synthase, gene dys (PH1397), UniProt O50105, EC 2.5.1.46
  [eIF5A protein]-L-lysine + spermidine = [eIF5A protein]-deoxyhypusine + propane-1,3-diamine [RHEA:33299]
  Cofactors: NAD(+)
